Reaction: H2O + Sinigrin <-> beta-D-Glucose + Sulfate + Allyl isothiocyanate (SABIO-RK)
MetaNetX Reaction: MNXR131604

Arabidopsis thaliana: thioglucosidase (EC 3.2.1.147), TGG1 (P37702). Source: Myrosinases from root and leaves of Arabidopsis thaliana have different catalytic properties (PMID 19703694).
  Sinigrin + H2O => beta-D-Glucose + Sulfate + Allyl isothiocyanate; tissue leaf; rate law Michaelis-Menten; recombinant; pH 4.5, 37 °C; concentration(unknown compound) 0.002 mg/ml, Km(Sinigrin) 4.5e-05 ± 5e-06 M, Vmax 3.833e-05 ± 1.667e-09 mol s^-1 g^-1, concentration(Sinigrin) 3e-05 to 0.0072 M, kcat/Km(Sinigrin) 5.3e+04 M^-1 s^-1, kcat 2.3 ± 0.1 s^-1
Arabidopsis thaliana: thioglucosidase (EC 3.2.1.147), TGG5 (Q3ECS3). Source: Myrosinases from root and leaves of Arabidopsis thaliana have different catalytic properties (PMID 19703694).
  H2O + Sinigrin => Allyl isothiocyanate + Sulfate + beta-D-Glucose; tissue root; rate law Michaelis-Menten; recombinant; pH 4.5, 37 °C; Vmax 0.0008017 ± 5e-09 mol s^-1 g^-1, kcat/Km(Sinigrin) 8.5e+04 M^-1 s^-1, concentration(unknown compound) 0.001 mg/ml, kcat 46 ± 0.3 s^-1, concentration(Sinigrin) 3e-05 to 0.0072 M, Km(Sinigrin) 0.000547 ± 1.5e-05 M
Arabidopsis thaliana: thioglucosidase (EC 3.2.1.147), TGG4 (Q8GRX1). Source: Myrosinases from root and leaves of Arabidopsis thaliana have different catalytic properties (PMID 19703694).
  Sinigrin + H2O => Allyl isothiocyanate + beta-D-Glucose + Sulfate; tissue root; rate law Michaelis-Menten; recombinant; pH 4.5, 37 °C; Km(Sinigrin) 0.000245 ± 4e-06 M, concentration(Sinigrin) 3e-05 to 0.0072 M, kcat 12 s^-1, kcat/Km(Sinigrin) 4.8e+04 M^-1 s^-1, concentration(unknown compound) 0.002 mg/ml, Vmax 0.0002033 mol s^-1 g^-1
Raphanus sativus: thioglucosidase (EC 3.2.1.147). Source: An unusual case of 'uncompetitive activation' by ascorbic acid: purification and kinetic properties of a myrosinase from Raphanus sativus seedlings (PMID 10417337).
  H2O + Sinigrin => Sulfate + Allyl isothiocyanate + beta-D-Glucose; tissue seedling; rate law Michaelis-Menten; pH 6, 25 °C; kcat/Km(Sinigrin) 9e+04 M^-1 s^-1, Km(Sinigrin) 2.3e-05 M, Vmax 3.433e-05 mol s^-1 g^-1, kcat 2.11 s^-1, concentration(unknown compound) 0.00111 to 0.00278 mg/ml, concentration(Sinigrin) 2.5e-05 to 0.00025 M
  H2O + Sinigrin => Sulfate + beta-D-Glucose + Allyl isothiocyanate; tissue seedling; activated by L-Ascorbate; rate law Michaelis-Menten; pH 6, 25 °C; concentration(unknown compound) 9.3e-05 mg/ml, kcat 287 s^-1, Km(Sinigrin) 0.00025 M, concentration(Sinigrin) 6e-05 to 0.0003 M, Vmax 0.004667 mol s^-1 g^-1, concentration(L-Ascorbate) 0.0005 M, kcat/Km(Sinigrin) 1.14e+06 M^-1 s^-1
  Sinigrin + H2O => Sulfate + beta-D-Glucose + Allyl isothiocyanate; tissue seedling; activated by L-Ascorbate; rate law Michaelis-Menten; pH 6, 25 °C; Km(L-Ascorbate) 4.1e-05 M, concentration(Sinigrin) 0.00015 M, concentration(unknown compound) 9.3e-05 mg/ml, concentration(L-Ascorbate) 5e-05 to 0.0005 M
  H2O + Sinigrin => beta-D-Glucose + Sulfate + Allyl isothiocyanate; tissue seedling; activated by L-Ascorbate; rate law Michaelis-Menten; pH 6, 25 °C; concentration(unknown compound) 9.3e-05 mg/ml, concentration(L-Ascorbate) 5e-05 to 0.0005 M, Km(L-Ascorbate) 5.5e-05 M, concentration(Sinigrin) 0.00025 M
  Sinigrin + H2O => Allyl isothiocyanate + beta-D-Glucose + Sulfate; tissue seedling; activated by L-Ascorbate; rate law Competitive product inhibition; pH 6, 25 °C; concentration(Sulfate) 1.25e-05 to 8e-05 M, concentration(Sinigrin) 6.5e-05 to 0.00015 M, Ki(Sulfate) 0.06 M, concentration(L-Ascorbate) 0.0005 M
  Sinigrin + H2O => beta-D-Glucose + Sulfate + Allyl isothiocyanate; tissue seedling; activated by L-Ascorbate; rate law Competitive product inhibition; pH 6, 25 °C; concentration(L-Ascorbate) 3e-05 to 0.0001 M, concentration(Sulfate) 1.25e-05 to 8e-05 M, Ki(Sulfate) 0.027 M, concentration(Sinigrin) 0.00015 M
Sinapis alba: thioglucosidase (EC 3.2.1.147). Source: Studies on the mechanism of myrosinase. Investigation of the effect of glycosyl acceptors on enzyme activity (PMID 7657629).
  H2O + Sinigrin => beta-D-Glucose + Sulfate + Allyl isothiocyanate; tissue seed; pH 7, 37 °C; concentration(Sinigrin) 0.0002 to 0.002 M, Vmax 8.05e-05 ± 3.5e-06 M s^-1, Km(Sinigrin) 0.00042 ± 5e-05 M
  H2O + Sinigrin => beta-D-Glucose + Allyl isothiocyanate + Sulfate; tissue seed; pH 7, 37 °C; concentration(Sinigrin) 0.0002 to 0.002 M, Vmax 4.967e-05 ± 1e-06 M s^-1, Km(Sinigrin) 0.00042 ± 3e-05 M
  Sinigrin + H2O => Sulfate + beta-D-Glucose + Allyl isothiocyanate; tissue seed; pH 7, 37 °C; concentration(Sinigrin) 0.0002 to 0.002 M, Km(Sinigrin) 0.00057 ± 0.00026 M, Vmax 4e-05 ± 6.667e-06 M s^-1
  Sinigrin + H2O => beta-D-Glucose + Sulfate + Allyl isothiocyanate; tissue seed; pH 7, 37 °C; Vmax 5.983e-05 ± 3.167e-06 M s^-1, Km(Sinigrin) 0.00049 ± 8e-05 M, concentration(Sinigrin) 0.0002 to 0.002 M
  Sinigrin + H2O => Allyl isothiocyanate + beta-D-Glucose + Sulfate; tissue seed; pH 7, 37 °C; Km(Sinigrin) 0.00087 ± 7e-05 M, Vmax 6.067e-05 ± 2e-06 M s^-1, concentration(Sinigrin) 0.0002 to 0.002 M
  Sinigrin + H2O => beta-D-Glucose + Allyl isothiocyanate + Sulfate; tissue seed; pH 7, 37 °C; Km(Sinigrin) 0.00054 ± 8e-05 M, Vmax 4.117e-05 ± 2.333e-06 M s^-1, concentration(Sinigrin) 0.0002 to 0.002 M
  H2O + Sinigrin => Sulfate + Allyl isothiocyanate + beta-D-Glucose; tissue seed; inhibited by 1,5-Gluconolactone; rate law Noncompetitive inhibition; pH 7, 37 °C; Ki(1,5-Gluconolactone) 0.005 M, concentration(Sinigrin) 0.0002 to 0.002 M, concentration(1,5-Gluconolactone) 0 to 0.01 M
  Sinigrin + H2O => beta-D-Glucose + Sulfate + Allyl isothiocyanate; tissue seed; inhibited by Methyl-beta-D-glucoside; rate law Competitive inhibition; pH 7, 37 °C; Ki(Methyl-beta-D-glucoside) 0.12 M, concentration(Sinigrin) 0.0002 to 0.002 M
  H2O + Sinigrin => Allyl isothiocyanate + Sulfate + beta-D-Glucose; tissue seed; inhibited by 1,5-Gluconolactone
  Sinigrin + H2O => Allyl isothiocyanate + Sulfate + beta-D-Glucose; tissue seed; inhibited by 1,5-Gluconolactone
  H2O + Sinigrin => Sulfate + beta-D-Glucose + Allyl isothiocyanate; tissue seed; activated by L-Ascorbate
  H2O + Sinigrin => Sulfate + beta-D-Glucose + Allyl isothiocyanate; tissue seed; activated by L-Ascorbate; inhibited by 1,5-Gluconolactone
  Sinigrin + H2O => beta-D-Glucose + Allyl isothiocyanate + Sulfate; tissue seed; activated by L-Ascorbate; inhibited by 1,5-Gluconolactone